Rab32 (MGI:MGI:1915094)
Organism: Mus musculus
Type: Gene Ontology causal activity model

Other statements:
- Rab32 (located in mitochondrion) [high throughput direct assay: PMID 18614015]